Dopaminergic synapse
Parkinson's Disease Map. Organism: Homo sapiens.

Reactions and influences:
1. Ca2+ => Ca2+ [neuron] (transport; requires Ca2+ channel:RIMBP (TSPOAP1:Calcium channel (N and P/Q type) (V-D Ca2+ channel, P/Q-A-1 subunit:V-D Ca2+ channel, N-A-1 subunit)) [neuron]; PMID 22026965)
2. UNC13B {active} [neuron] => UNC13B {active} [neuron] (requires Ca2+ [neuron]; PMID 22026965)
3. Ca2+ [neuron] activates PKC alpha/beta/gamma [neuron] (PMID 21303898)
4. Ca2+ [neuron] triggers CADPS2 [dopamine-loaded synaptic vesicle] (PMID 19008227)
5. dopamine-loaded synaptic vesicle [dopamine-loaded synaptic vesicle] => docked synaptic vesicle [docked synaptic vesicle] (requires Ca2+ [neuron]; PMID 9701566, 17891149, 12519779, 17478680, 17989281, 15935055, 18617632)
6. UNC13B {active} [neuron] + RIMS1 [neuron] => RIMS:Munc13 (RIMS1:UNC13B {active}) [neuron] (association; PMID 16732694, 22026965)
7. RAB3A [dopamine-loaded synaptic vesicle] + Ca2+ channel:RIMBP (TSPOAP1:Calcium channel (N and P/Q type) (V-D Ca2+ channel, P/Q-A-1 subunit:V-D Ca2+ channel, N-A-1 subunit)) [neuron] + RIMS:Munc13 (RIMS1:UNC13B {active}) [neuron] => active zone complex (RAB3A:Ca2+ channel (N and P/Q):RIMS1:TSPOAP1:UNC13B {active}) [docked synaptic vesicle] (PMID 22026965)
8. docked synaptic vesicle [docked synaptic vesicle] => fusing synaptic vesicle [fusing synaptic vesicle] (catalysed by active zone complex (RAB3A:Ca2+ channel (N and P/Q):RIMS1:TSPOAP1:UNC13B {active}) [docked synaptic vesicle], arachidonic acid [neuron]; PMID 20489724, 22026965, 21151134)
9. dopamine [fusing synaptic vesicle] => dopamine (transport; catalysed by fusing synaptic vesicle [fusing synaptic vesicle]; possibly inhibited by SNCA [fusing synaptic vesicle]; PMID 17891149, 12519779, 17478680, 17108165)
10. fusing synaptic vesicle [fusing synaptic vesicle] => docked synaptic vesicle [docked synaptic vesicle] (PMID 22026965, 21151134)
11. dopamine activates DRD2 [Striatal Medium Spiny Neuron D2] (PMID 17408758, 17030429)
12. dopamine activates DRD3 {active} [astrocyte] (PMID 27693549)
13. dopamine activates DRD2 {active} [astrocyte] (PMID 23242137)
14. dopamine activates DRD2 [neuron] (PMID 21303898)
15. dopamine + Na+ => dopamine [neuron] + Na+ [neuron] (transport; catalysed by SLC6A3 [neuron]; PMID 10889531)
16. dopamine => dopamine [astrocyte] (transport; requires SLC6A3 [astrocyte]; PMID 1406597)
17. dopamine activates DRD1 {active} [Striatal Medium Spiny Neuron D1] (PMID 21303898, 27584878, 17408758, 14744247)
18. DRD2 [Striatal Medium Spiny Neuron D2] activates GNAI (GNAI2:GNAI3:GNAI1) [dendritic spine] (PMID 21303898, 22351066, 17618524)
19. DRD2 [Striatal Medium Spiny Neuron D2] activates G beta-gamma complex (GNB1) [dendritic spine] (PMID 17408758)
20. GNAI (GNAI2:GNAI3:GNAI1) [dendritic spine] inhibits cAMP-mediated sigaling [Striatal Medium Spiny Neuron D2] (PMID 21303898, 22351066, 17618524)
21. GNAI (GNAI2:GNAI3:GNAI1) [dendritic spine] inhibits adenylyl cyclase (ADCY5) {active} [dendritic spine] (PMID 21303898, 22351066, 17618524)
22. ATP [dendritic spine] => cAMP [dendritic spine] (catalysed by adenylyl cyclase (ADCY5) {active} [dendritic spine]; PMID 21303898, 21811441, 27584878, 26872373, 17408758, 14744247, 16518376)
23. ATP [dendritic spine] => cAMP [dendritic spine] (catalysed by adenylyl cyclase (ADCY5) {active} [dendritic spine]; PMID 22370145, 22351066)
24. cAMP [dendritic spine] activates cAMP-mediated sigaling [Striatal Medium Spiny Neuron D1] (PMID 21303898, 21811441, 27584878, 26872373, 17408758, 14744247, 16518376)
25. cAMP [dendritic spine] activates cAMP-mediated sigaling [Striatal Medium Spiny Neuron D2] (PMID 22370145, 17408758, 22351066)
26. G beta-gamma complex (GNB1) [dendritic spine] activates Phospholipase C [dendritic spine] (PMID 17408758)
27. DRD3 {active} [astrocyte] inhibits astrocyte activation [astrocyte] (PMID 27693549)
28. DRD3 {active} [astrocyte] activates activated microglia M1 [astrocyte] (PMID 27693549)
29. DRD3 {active} [astrocyte] activates inlfammatory response [astrocyte] (PMID 27693549)
30. activated microglia M1 [astrocyte] activates inlfammatory response [astrocyte] (PMID 27693549)
31. inlfammatory response [astrocyte] activates neuron death [astrocyte] (PMID 27693549)
32. DRD2 {active} [astrocyte] activates CRYAB [nucleus] (PMID 23242137)
33. CRYAB [nucleus] inhibits IL12B mRNA [nucleus] (PMID 23242137)
34. CRYAB [nucleus] inhibits IL1B mRNA [nucleus] (PMID 23242137)
35. CRYAB [nucleus] inhibits IL10 mRNA [nucleus] (PMID 23242137)
36. CRYAB [nucleus] inhibits PTGS2 mRNA [nucleus] (PMID 23242137)
37. CRYAB [nucleus] inhibits IL2 mRNA [nucleus] (PMID 23242137)
38. CRYAB [nucleus] inhibits IL6 mRNA [nucleus] (PMID 23242137)
39. IL12B mRNA [nucleus] activates neuroinflammation [nucleus] (PMID 23242137)
40. IL1B mRNA [nucleus] activates neuroinflammation [nucleus] (PMID 23242137)
41. IL10 mRNA [nucleus] activates neuroinflammation [nucleus] (PMID 23242137)
42. PTGS2 mRNA [nucleus] activates neuroinflammation [nucleus] (PMID 23242137)
43. IL2 mRNA [nucleus] activates neuroinflammation [nucleus] (PMID 23242137)
44. IL6 mRNA [nucleus] activates neuroinflammation [nucleus] (PMID 23242137)
45. DRD2 [neuron] activates G beta gamma complex (G-protein, gamma subunit:G-protein, beta subunit) [neuron] (PMID 21303898)
46. DRD2 [neuron] activates G protein, alpha i (GNAI3:GNAI2:GNAI1) [neuron] (PMID 21303898, 24463000)
47. DRD2 [neuron] activates ARRB2:PP2A (ARRB2:protein phosphatase 2A (PPP2CA:PPP2CB)) [neuron] (PMID 16051150, 21303898)
48. G beta gamma complex (G-protein, gamma subunit:G-protein, beta subunit) [neuron] activates Phospholipase C [neuron] (PMID 21303898)
49. PIP2 [neuron] => diglyceride [neuron] + IP3 [neuron] (catalysed by Phospholipase C [neuron]; PMID 10652549, 2865680)
50. IP3 [neuron] activates Ca2+ [neuron] (PMID 21303898)
51. diglyceride [neuron] activates PKC alpha/beta/gamma [neuron] (PMID 21303898)
52. diglyceride [neuron] activates PKC delta/epsilon/eta/theta [neuron] (PMID 21303898)
53. G protein, alpha i (GNAI3:GNAI2:GNAI1) [neuron] activates SLC6A3 [neuron] (PMID 24463000)
54. G protein, alpha i (GNAI3:GNAI2:GNAI1) [neuron] inhibits adenylate cyclase (ADCY5:ADCY9:ADCY2:ADCY3:ADCY7:ADCY8:ADCY1:ADCY6:ADCY4) [neuron] (PMID 21303898, 24463000)
55. ATP [neuron] => cAMP [neuron] (catalysed by adenylate cyclase (ADCY5:ADCY9:ADCY2:ADCY3:ADCY7:ADCY8:ADCY1:ADCY6:ADCY4) [neuron]; PMID 21303898, 24463000)
56. cAMP [neuron] => AMP [neuron] (catalysed by PDEs [neuron])
57. cAMP [neuron] activates PKA signaling [neuron] (PMID 24464040, 24463000)
58. ARRB2:PP2A (ARRB2:protein phosphatase 2A (PPP2CA:PPP2CB)) [neuron] inhibits AKT (AKT1:AKT3:AKT2) [neuron] (PMID 16051150, 21303898)
59. GSK3A {active} [neuron] => GSK3A {phosphorylated} [neuron] (requires lithium chloride [neuron]; catalysed by AKT (AKT1:AKT3:AKT2) [neuron]; PMID 21303898, 15044694, 24167688)
60. GSK3B {active} [neuron] => GSK3B {phosphorylated at S9} [neuron] (catalysed by AKT (AKT1:AKT3:AKT2) [neuron]; requires lithium chloride [neuron]; PMID 21303898, 15044694, 24167688)
61. dopamine [neuron] => dopamine [dopamine-loaded synaptic vesicle] (transport; catalysed by SLC18A2 [dopamine-loaded synaptic vesicle]; PMID 8095030, 17766642)
62. dopamine [astrocyte] => 3-O-Methyldopamine [astrocyte] (catalysed by COMT [astrocyte]; PMID 16791599, 23683503)
63. dopamine [astrocyte] => DOPAL [astrocyte] (catalysed by FAD:MAOA [mitochondrion], FAD:MAOB [mitochondrion]; PMID 17379813, 16791599, 23683503)
64. 3-O-Methyldopamine [astrocyte] => homovanillin [astrocyte] (catalysed by FAD:MAOA [mitochondrion], FAD:MAOB [mitochondrion]; PMID 16791599, 23683503)
65. homovanillin [astrocyte] => homovanillic acid [astrocyte] (catalysed by ALDH1A1 [astrocyte], ALDH2 [astrocyte], ALDH3A1 [astrocyte], ALDH9A1 [astrocyte]; PMID 16791599, 23683503)
66. DOPAL [astrocyte] => DOPAC [astrocyte] (catalysed by ALDH1A1 [astrocyte], ALDH3A1 [astrocyte], ALDH9A1 [astrocyte], ALDH2 [astrocyte]; PMID 17379813, 16791599, 23683503)
67. DOPAC [astrocyte] => homovanillic acid [astrocyte] (catalysed by COMT [astrocyte]; PMID 16791599, 23683503)
68. DRD1 {active} [Striatal Medium Spiny Neuron D1] => DRD1 {phosphorylated} [Striatal Medium Spiny Neuron D1] (catalysed by PRKCD [dendritic spine]; PMID 20395553)
69. DRD1 {active} [Striatal Medium Spiny Neuron D1] activates GNAS [dendritic spine] (PMID 21303898)
70. DRD1 {active} [Striatal Medium Spiny Neuron D1] activates GNAL [dendritic spine] (PMID 21303898, 27584878, 26872373, 22351066, 14744247)
71. GNAS [dendritic spine] activates adenylyl cyclase (ADCY5) {active} [dendritic spine] (PMID 21303898)
72. GNAL [dendritic spine] activates adenylyl cyclase (ADCY5) {active} [dendritic spine] (PMID 22370145, 27584878, 17826884, 26872373, 10999947, 22351066, 16518376)
73. GNAL [dendritic spine] activates adenylyl cyclase (ADCY5) {active} [dendritic spine] (PMID 21303898, 27584878, 26872373, 22351066, 14744247, 17618524, 16518376)
74. CADPS2 [dopamine-loaded synaptic vesicle] activates SLC18A2 [dopamine-loaded synaptic vesicle] (PMID 19008227)
75. RIMS1 [neuron] => RIMS1 {ubiquitinated} [neuron] (catalysed by SCF complex (FBXL20:SKP1:CUL1) [neuron]; PMID 17803915)
76. RIMS1 {ubiquitinated} [neuron] => (degraded) (PMID 17803915)
77. STX1A:STXBP1 [neuron] + VAMP2 [dopamine-loaded synaptic vesicle] + SNAP25 [neuron] => trans-SNARE complex (VAMP2:STXBP1:STX1A:SNAP25) [docked synaptic vesicle] (requires CSP:Hsc70:SGT (SGTA:HSPA8 {active}:DNAJC5) [docked synaptic vesicle], SNCA [docked synaptic vesicle]; PMID 22026965, 21151134, 20798282, 11580898, 23060190)
78. SYT12 [neuron] inhibits SYT1 [docked synaptic vesicle] (PMID 17190793)
79. DHTBZ [neuron] inhibits SLC18A2 [dopamine-loaded synaptic vesicle] (PMID 21396745, 7589162)
80. HSPA8 [neuron] inhibits SLC18A2 [dopamine-loaded synaptic vesicle] (PMID 19457116)
81. ARF5 [neuron] activates CADPS2 [dopamine-loaded synaptic vesicle] (PMID 22111578)
82. RANBP9 [dendritic spine] activates PRKCD [dendritic spine] (PMID 20395553)
83. SNCA [fusing synaptic vesicle] inhibits arachidonic acid [neuron] (PMID 20489724, 22014436)
84. trans-SNARE complex (STXBP1:SNAP25:STX1A:VAMP2) [fusing synaptic vesicle] => cis-SNARE complex (STX1A:STXBP1:VAMP2:SNAP25) [neuron] (catalysed by CPLX1 {active} [neuron]; PMID 22026965)
85. cis-SNARE complex (STX1A:STXBP1:VAMP2:SNAP25) [neuron] => SNAP25 [neuron] + STX1A:STXBP1 [neuron] + VAMP2 [neuron] (catalysed by NSF:NAPB [neuron], NSF:NAPA [neuron]; PMID 9362506, 22026965, 21040848)
86. SNAP25 [neuron] => misfolded (SNAP25) [neuron] (PMID 21173802, 21151134)
87. misfolded (SNAP25) [neuron] => misfolded (SNAP25 {ubiquitinated}) [neuron] (PMID 21173802, 21151134)
88. misfolded (SNAP25 {ubiquitinated}) [neuron] => (degraded) (catalysed by UPS [neuron]; PMID 21173802, 21151134)
89. Ca2+ [dendritic spine] inhibits adenylyl cyclase (ADCY5) {active} [dendritic spine] (PMID 20169176)
90. H+ [neuron] => H+ [acidified vesicle] (transport; requires V-ATPase proteolipid subunit [acidified vesicle]; PMID 22026965, 15629643)
91. LRRK2 {active} [neuron] may activate Endophilin A [neuron] (PMID 22998870)
92. clathrin-coated vesicle [clathrin-coated vesicle] => acidified vesicle [acidified vesicle] (inhibited by clathrin coat (clathrin (3xclathrin, heavy chain:3xclathrin, light chain):PIP2) [clathrin-coated vesicle]; catalysed by Endophilin A [neuron], DNM1L:BCL2L1:MFF:SYP:clathrin (3xclathrin, heavy chain:3xclathrin, light chain) [clathrin-coated vesicle]; possibly catalysed by LRRK2 {active} [neuron]; PMID 17158794, 23792689, 22998870)
93. LRRK2 {active} [neuron] activates NSF:NAPA [neuron] (PMID 26758690)
94. acidified vesicle [acidified vesicle] => dopamine-loaded synaptic vesicle [dopamine-loaded synaptic vesicle] (possibly catalysed by LRRK2 {active} [neuron]; PMID 22026965)
95. LRRK2 {active} [neuron] activates NSF:NAPB [neuron] (PMID 26758690)
96. LRRK2 {active} [neuron] + DNM1L [neuron] => LRRK2:DRP1 (DNM1L:LRRK2) [neuron] (association; PMID 23813973, 22639965)
97. Endophilin A [neuron] => Endophilin A {ubiquitinated} [neuron] (catalysed by PRKN [neuron]; PMID 20064468)
98. Endophilin A {ubiquitinated} [neuron] => (degraded) (catalysed by UPS [neuron]; PMID 20064468)
99. acidified vesicle [acidified vesicle] => early endosome [early endosome] (PMID 22026965)
100. early endosome [early endosome] => dopamine-loaded synaptic vesicle [dopamine-loaded synaptic vesicle] (PMID 22026965)
101. clathrin coat (clathrin (3xclathrin, heavy chain:3xclathrin, light chain):PIP2) [clathrin-coated vesicle] => clathrin (3xclathrin, light chain:3xclathrin, heavy chain) [neuron] + PIP [neuron] (dissociation; catalysed by SYNJ1 [neuron], HSPA8:DNAJC6 [neuron], HSPA8:GAK [neuron]; PMID 22563501, 17158794, 24510904, 26008812, 24510898)
102. LRRK2 {mutated G2019S} [neuron] may inhibit Endophilin A [neuron] (PMID 22998870)
103. MFF [neuron] + DNM1L:BCL2L1 [clathrin-coated vesicle] + SYP [neuron] => DNM1L:BCL2L1:MFF:SYP:clathrin (3xclathrin, heavy chain:3xclathrin, light chain) [clathrin-coated vesicle] (PMID 23792689)
104. DNM1L [neuron] + BCL2 [neuron] => DNM1L:BCL2L1 [clathrin-coated vesicle] (association; catalysed by Calmodulin (CALM1:Ca2+) {active} [neuron]; PMID 23792689)
105. DNAJC6 {mutated Q734X} [neuron] inhibits HSPA8:DNAJC6 [neuron] (PMID 23211418)
106. RGS6 [neuron] inhibits G protein, alpha i (GNAI3:GNAI2:GNAI1) [neuron] (PMID 27002730, 25501001)
107. A2A:D2R (DRD2:ADORA2A) [Striatal Medium Spiny Neuron D2] inhibits DRD2 [Striatal Medium Spiny Neuron D2] (PMID 16012193, 16012194, 22370145, 20601948, 25175458, 17030429)
108. adenosine activates ADORA2A [Striatal Medium Spiny Neuron D2] (PMID 22351066, 17030429)
109. ADORA2A [Striatal Medium Spiny Neuron D2] may activate PI3K cascade [dendritic spine] (PMID 16518376)
110. ADORA2A [Striatal Medium Spiny Neuron D2] activates GNAL [dendritic spine] (PMID 22370145, 27584878, 17826884, 20601948, 10999947, 26872373, 22351066, 16518376)
111. caffeine inhibits ADORA2A [Striatal Medium Spiny Neuron D2] (PMID 20182056, 17030429)
112. A2A receptor antagonist inhibits ADORA2A [Striatal Medium Spiny Neuron D2] (PMID 23640883, 17030429)
113. PG01037 inhibits DRD3 {active} [astrocyte] (PMID 27693549)
114. MAOB [mitochondrion] => MAOB {ubiquitinated} [mitochondrion] (catalysed by PRKN [mitochondrion]; PMID 18614015, 23503661)

Genes: ADCY5, ADCY9, ADCY2, ADCY3, ADCY7, ADCY8, ADCY1, ADCY6, ADCY4, GNAI3, GNAI2, GNAI1, PPP2CA, PPP2CB, ARRB2, AKT1, AKT3, AKT2, HSPA8, DNAJC6, DNM1L, BCL2L1, MFF, SYP, CALM1, LRRK2, GAK, MAOA, MAOB, DRD2, ADORA2A, GNB1, RAB3A, UNC13B, TSPOAP1, RIMS1, STXBP1, SNAP25, STX1A, VAMP2, FBXL20, SKP1, CUL1, SGTA, DNAJC5, NSF, NAPA, NAPB, SYN3, SYN1, SYN2, OCA2, SYT1, SYNJ1, IL1B, SLC18A2, CPLX1, SLC6A3, ALDH3A1, DRD1, ALDH2, GNAS, SNCA, BCL2, PRKN, ARF5, DRD3, COMT, GSK3A, GNAL, GSK3B, IL10, CRYAB, RANBP9, SYT12, ALDH1A1, IL6, IL12B, PRKCD, PTGS2, CADPS2, ALDH9A1, RGS6, IL2

Small molecules and drugs: PIP2, Ca2+, FAD, IP3, homovanillic acid, PG01037, dopamine, arachidonic acid, ATP, Na+, DOPAL, diglyceride, PIP, A2A receptor antagonist, cAMP, DHTBZ, adenosine, homovanillin, H+, caffeine, lithium chloride, AMP, DOPAC, 3-O-Methyldopamine

Outcomes and processes: astrocyte activation, neuron death, activated microglia M1, UPS, PI3K cascade, PKA signaling, cAMP-mediated sigaling, inlfammatory response, neuroinflammation